HASPIN (germ cell associated 2 (haspin))
Signalling relations curated in SPIKE. Organism: Homo sapiens.

Upstream: ATM regulates (effect not stated) HASPIN by phosphorylation [Matsuoka 2007, PMID 17525332]